Published model iRS1597: Thiamine metabolism
Organism: Arabidopsis thaliana
9 reactions and 8 genes.
The model file names no subsystems; reactions are grouped by the subsystem or pathway that their identifiers have in BiGG, VMH, KEGG or MetaCyc, so a group may be only a fragment of its pathway.

reaction | equation | compartment | EC | gene rule | PMID
ATP:thiamine-diphosphate phosphotransferase | ADP + H+ + Thiamin triphosphate -> ATP + Thiamin diphosphate | cytoplasm | - | - | -
Thiamin diphosphate phosphohydrolase | H2O + Thiamin diphosphate -> Orthophosphate + H+ + Thiamin monophosphate | cytoplasm | - | APY1 or APY2 | -
ATP:thiamine diphosphotransferase | AMP + Thiamin diphosphate + 2 H+ -> ATP + Thiamine | cytoplasm | - | - | -
2-methyl-4-amino-5-hydroxymethylpyrimidine-diphosphate:4-methyl-5-(2-phosphoethyl)-thiazole 2-methyl-4-aminopyridine-5-methenyltransferase | H+ + 4-Methyl-5-(2-phosphoethyl)-thiazole + 2-Methyl-4-amino-5-hydroxymethylpyrimidine diphosphate -> Diphosphate + Thiamin monophosphate | cytoplasm | - | TH1 | -
ATP:4-methyl-5-(2-hydroxyethyl)-thiazole 2-phosphotransferase | ADP + 2 H+ + 4-Methyl-5-(2-phosphoethyl)-thiazole -> ATP + 5-(2-Hydroxyethyl)-4-methylthiazole | cytoplasm | - | AT3G24030 | -
ATP:4-amino-2-methyl-5-phosphomethylpyrimidine phosphotransferase | ADP + H+ + 2-Methyl-4-amino-5-hydroxymethylpyrimidine diphosphate -> ATP + 4-Amino-2-methyl-5-phosphomethylpyrimidine | cytoplasm | - | TH1 | -
1-Deoxy-D-xylulose-5-phosphate pyruvate-lyase (carboxylating) | CO2 + 1-Deoxy-D-xylulose 5-phosphate -> Pyruvate + H+ + D-Glyceraldehyde 3-phosphate | cytoplasm | - | DXPS1 or DXPS3 | -
L-cysteine:[ThiI] sulfurtransferase | L-Cysteine + [Enzyme]-cysteine -> L-Alanine + [Enzyme]-S-sulfanylcysteine | cytoplasm | - | NFS1 | -
R03472_c | Aminoimidazole ribotide -> 4-Amino-5-hydroxymethyl-2-methylpyrimidine | cytoplasm | - | THIC | -